Uncharacterized protein YbaM (ybaM, b0466, UniProt P45807)

Organism: Escherichia coli K-12 MG1655
General function: cellular response to cell envelope stress

Gene Ontology
Function: cellular response to cell envelope stress